IAA-Val (cpd25738) in ModelSEED biochemistry

formula C15H17N2O3, charge -1, mass 274.0; SMILES CC(C)[C@H](NC(=O)Cc1c[nH]c2ccccc12)C(=O)[O-]; InChIKey AZEGJHGXTSUPPG-AWEZNQCLSA-M

Synonyms: (indol-3-yl)acetyl-L-valine; IAA-valine; indole-3-acetyl-L-valine; indole-3-acetyl-valine

MetaCyc CPD-9577

Formed in:
- ATP + L-Valine + Indoleacetate <=> PPi + AMP + H+ + IAA-Val (rxn25361, EC 6.3.-.-)
Consumed in:
- IAA-Val => 6-OH-IAA-Val (rxn25357)